Organism: Aspergillus parasiticus NRRL 5862
Core enzymes: NR-PKS

Genes, in cluster order
- aflF (AAS66007.1; 382 aa, -): aldo-keto reductase AflF
- aflU (AAS66021.1; 498 aa, +): cytochrome P450 monooxygenase AflU
- aflT (AAS66020.1; 514 aa, +): major facilitator superfamily transporter AflT
- aflC (AAS66004.1; 2109 aa, -): polyketide synthase AflC
- aflD (AAS66005.1; 271 aa, +): short-chain dehydrogenase/reductase AflD
- aflA (AAS66002.1; 1671 aa, -): fatty acid synthase subunit alpha AflA
- aflB (AAS66003.1; 1888 aa, +): fatty acid synthase subunit beta AflB
- aflR (AAS66018.1; 444 aa, -): transcription activator AflR
- aflS (AAS66019.1; 438 aa, +): transcription enhancer AflS
- aflH (AAS66009.1; 278 aa, +): short-chain dehydrogenase/reductase AflH
- aflJ (AAS66011.1; 314 aa, +): esterase AflJ
- aflE (AAS66006.1; 388 aa, +): aldo-keto reductase AflE
- aflM (AAS66014.1; 262 aa, +): short-chain dehydrogenase/reductase AflM
- aflN (AAS66015.1; 492 aa, +): cytochrome P450 monooxygenase AflN
- aflG (AAS66008.1; 495 aa, -): cytochrome P450 monooxygenase AflG
- aflL (AAS66013.1; 500 aa, -): cytochrome P450 monooxygenase AflL
- aflI (AAS66010.1; 285 aa, -): short-chain dehydrogenase/reductase AflI
- aflO (AAS66016.1; 386 aa, -): methyltransferase AflO
- aflP (AAS66017.1; 418 aa, -): methyltransferase AflP
- aflQ (AAS66031.1; 528 aa, +): cytochrome P450 monooxygenase AflQ
- aflK (AAS66012.1; 643 aa, +): glucose-methanol-choline family oxidoreductase AflK
- aflV (AAS66022.1; 508 aa, -): cytochrome P450 monooxygenase AflV
- aflW (AAS66023.1; 481 aa, +): FAD-dependent monooxygenase AflW
- aflX (AAS66024.1; 266 aa, -): short-chain dehydrogenase/reductase AflX
- aflY (AAS66025.1; 495 aa, -): dioxygenase AflY

References: PMID 8250554, PMID 7793957, PMID 7565588, PMID 7557460, PMID 9097431, PMID 9835571, PMID 10855719, PMID 10806361, PMID 10978525, PMID 11055914, PMID 12749588, PMID 15006741, PMID 15094053, doi:10.1128/AEM.70.3.1253-1262.2004

The cluster makes aflatoxins (FunBGCs FBGC00051).